Pathway: NAD(+) biosynthesis
Organism: Yersinia pseudotuberculosis serotype O:1b (strain IP 31758)

Class: Cofactor biosynthesis

Sub-pathway: nicotinate D-ribonucleotide from nicotinate
Step 1 of 1: Nicotinate phosphoribosyltransferase, gene pncB (YpsIP31758_2557), UniProt A7FJU4, EC 6.3.4.21
  5-phospho-alpha-D-ribose 1-diphosphate + nicotinate + ATP + H2O = nicotinate beta-D-ribonucleotide + ADP + phosphate + diphosphate [RHEA:36163]
  Function: Catalyzes the synthesis of beta-nicotinate D-ribonucleotide from nicotinate and 5-phospho-D-ribose 1-phosphate at the expense of ATP.
  Evidence for the pathway: by sequence model

Sub-pathway: deamido-NAD(+) from nicotinate D-ribonucleotide
Step 1 of 1: Probable nicotinate-nucleotide adenylyltransferase, gene nadD (YpsIP31758_2929), UniProt A7FKW3, EC 2.7.7.18
  nicotinate beta-D-ribonucleotide + ATP + H(+) = deamido-NAD(+) + diphosphate [RHEA:22860]
  Evidence for the pathway: by sequence model

Sub-pathway: quinolinate from iminoaspartate
Step 1 of 1: Quinolinate synthase, gene nadA (YpsIP31758_2865), UniProt A7FKQ0, EC 2.5.1.72
  iminosuccinate + dihydroxyacetone phosphate => quinolinate + phosphate + 2 H2O + H(+) [RHEA:25888]
  Cofactors: [4Fe-4S] cluster
  Location: Cytoplasm
  Function: Catalyzes the condensation of iminoaspartate with dihydroxyacetone phosphate to form quinolinate.
  Evidence for the pathway: by sequence model
